Acetylation and deacetylation of PAX7 by KAT8 and SIRT2, respectively, regulate asymmetric division in muscle stem cells (Human).
Organism: Homo sapiens
Type: Gene Ontology causal activity model

Steps, upstream to downstream:
1. protein-lysine-acetyltransferase activity, enabled by KAT8 [direct assay: PMID 37369679]
   input: PAX7 [GO_REF:0000024]
   occurs in: nucleus [PMID 28991411]
   part of: positive regulation of skeletal muscle satellite cell differentiation [GO_REF:0000024]
   directly positively regulates (+) step 3 (PAX7 DNA-binding transcription factor activity) [sequence similarity: GO_REF:0000024]
2. NAD-dependent protein lysine deacetylase activity, enabled by SIRT2 [direct assay: PMID 23932781]
   input: PAX7 [GO_REF:0000024]
   occurs in: nucleus [PMID 23908241]
   part of: negative regulation of satellite cell differentiation [GO_REF:0000024]
   directly negatively regulates (-) step 3 (PAX7 DNA-binding transcription factor activity) [direct assay: PMID 23932781]
3. DNA-binding transcription factor activity, enabled by PAX7 [direct assay: PMID 31092906]
   occurs in: nucleus [GO_REF:0000024]
   part of: skeletal muscle satellite cell differentiation [GO_REF:0000024]

Gene products: KAT8, PAX7, SIRT2